MNXR183181: 3'-phosphoadenylyl-sulfate:dermatan 6'-sulfotransferase

Reaction: adenosine 3',5'-bisphosphate + Dermatan 6'-sulfate = 3'-phosphoadenylyl sulfate + Dermatan
Not balanced or not checked.
Compounds:
- adenosine 3',5'-bisphosphate (MNXM1103458; chebi:58343), C10H11N5O10P2, charge -4, SMILES NC1=NC=NC2=C1N=CN2[C@@H]1O[C@H](COP(=O)([O-])[O-])[C@@H](OP(=O)([O-])[O-])[C@H]1O
- Dermatan 6'-sulfate (MNXM737211; seedM:cpd14488)
- 3'-phosphoadenylyl sulfate (MNXM1104555; chebi:58339), C10H11N5O13P2S, charge -4, SMILES NC1=NC=NC2=C1N=CN2[C@@H]1O[C@H](COP(=O)([O-])OS(=O)(=O)[O-])[C@@H](OP(=O)([O-])[O-])[C@H]1O
- Dermatan (MNXM507673; seedM:cpd19014)

The same reaction in each source database:
- ModelSEED rxn39803 (3'-phosphoadenylyl-sulfate:dermatan 6'-sulfotransferase): 3-phosphoadenylylsulfate + Dermatan = Adenosine 3-5-bisphosphate + H+ + Dermatan 6'-sulfate
